Reaction class: C1b-C8x:*-*:C1c+C4a-C8y+C8x; C1c-C8y:N1a+*-*+C8x:C1b+C6a-C8x+C6a; C4a-C8x:O4a+*-*+C8y:C1b-C8x; N1a-N1a:C1c+*-*+C8y:*-*
KEGG reaction class RC02335 (atom-type changes at the reaction centre, the different atoms and the matched atoms)

Substrate-product pairs:
L-Aspartate 4-semialdehyde / 3-Amino-4-hydroxybenzoate

Reactions:
L-Aspartate 4-semialdehyde + Glycerone phosphate <=> 3-Amino-4-hydroxybenzoate + Orthophosphate + 2 H2O (R08650)
